Drug group: Amlodipine
KEGG drug group DG00322

## Class
- Cardiovascular agent
- DG01575  Calcium channel blocker
- DG01496  Calcium channel L type blocker
- DG03231  Antihypertensive
- DG01928  Dihydropyridine calcium channel blocker
- Metabolizing enzyme substrate
- DG01633  CYP3A/CYP3A4 substrate
- DG02913  CYP3A4 substrate

## Members
- D07450  Amlodipine (USP/INN)
- D00615  Amlodipine besylate (USP); Amlodipine besilate (JP19)  <JP/US>
- D02914  Amlodipine maleate (USAN)
- D11881  Amlodipine benzoate  <US>

## Comment
- ATC code: C08CA01
